Organism: Bacillus cereus ATCC 14579
Source: RegPrecise 3
Regulator type: RNA regulatory element
Size: 2 genes in 2 operons
Method: comparative genomics reconstruction; positions are relative to the first gene's start codon

Regulated operons:
Operon tlpA
  Element: AGCGAGAAAGGCAAA... at -218 (score 61)
  tlpA (BC0422): Methyl-accepting chemotaxis sensory transducer
Operon BC1060
  Element: GATATTTTTAGCACA... at -151 (score 52)
  BC1060: Collagen adhesin

Regulon: GEMM_RNA_motif regulon
Biological process: Second messenger response
Effector: Cyclic diguanylate
Regulator family: RF01051
Regulog: GEMM_RNA_motif - Bacillales
